Data on one enzyme class from the literature (BRENDA) (part 1 of 5)
Reaction: Release of an N-terminal amino acid, Cys-/-Xaa-, in which the half-cystine residue is involved in a disulfide loop, notably in oxytocin or vasopressin. Hydrolysis rates on a range of aminoacyl arylamides exceed that for the cystinyl derivative, however
Natural substrates and products in Homo sapiens: Peptides + H2O -> ? (enzyme plays a role in general metabolism of peptides during pregnancy) [Sjoeholm 1967b, Irons 1994]; angiotensin III + H2O -> ? (the enzyme plays a role in blood pressure regulation via hydrolyzing vasopressin and angiotensin III) [Mitsui 2004]; Vasopressin + H2O -> ? (the enzyme plays a role in blood pressure regulation via hydrolyzing vasopressin and angiotensin III) [Mitsui 2004]; angiotensin III + H2O -> ? (P-LAP/OTase may be involved in maintaining pregnancy homeostasis via metabolizing peptides such as oxytocin and vasopressin) [Nomura 2005]; Vasopressin + H2O -> ? (P-LAP/OTase may be involved in maintaining pregnancy homeostasis via metabolizing peptides such as oxytocin and vasopressin) [Nomura 2005]; in individuals with type 2 diabetes the insulin-stimulated translocation of IRAP to the cell-surface of muscle and fat cells is impaired. This defect may lead to decreased cleavage and consequently increased action of peptide hormones that are substrates for IRAP. Impaiered IRAP action may thus play a role in the development of complications in type 2 diabetes [Keller 2004]; oxytocin + H2O -> ? (P-LAP in HUVEC cells regulates effects of oxytocin with resolution) [Sano 2005]; oxytocin + H2O -> ? (in the placenta the enzyme is thought to play a role in the prevention of premature labour and maintenance of an adequate blood flow to the uterus) [Chai 2004]; no activity with 1-deamino-8-D-arginine vasopressin [Rodrigo 2018]; Vasopressin + H2O -> ? [Rodrigo 2018]; oxytocin + H2O -> ? [Hanson 2019]
Substrates and products in Homo sapiens: L-benzyl-L-Cys-2-naphthylamide + H2O -> L-benzyl-L-Cys + 2-naphthylamine [Hanson 1971]; L-benzyl-L-cysteine-p-nitroanilide + H2O -> L-benzyl-L-cysteine + p-nitroaniline [Hanson 1971, Roy 1989, Van Oudheusden 1984, Roy 1981]; L-cystine-di-p-nitroanilide + H2O -> L-cystine + p-nitroaniline [Hanson 1971]; S-benzyl-L-cysteine-p-nitroanilide + H2O -> S-benzyl-L-cysteine + p-nitroaniline [Roy 1989, Cornell 1980, Hiwada 1978, Ganguly 1977, Itoh 1997, Irons 1994]; L-Ala-2-naphthylamide + H2O -> L-Ala + 2-naphthylamine [Sakura 1981]; L-Arg-2-naphthylamide + H2O -> L-Arg + 2-naphthylamine [Sakura 1981]; L-Leu-2-naphthylamide + H2O -> L-Leu + 2-naphthylamine [Sakura 1981, Ye 2007]; L-Lys-2-naphthylamide + H2O -> L-Lys + 2-naphthylamine [Sakura 1981]; L-Trp-2-naphthylamide + H2O -> L-Trp + 2-naphthylamine [Sakura 1981]; not: L-Asp-beta-naphthylamide, L-Glu-beta-naphthylamide [Sakura 1981]; oxytocin + H2O -> acyclic peptide + H2O (cleavage of bond between N-terminal cysteine and adjacent tyrosine) [Sakura 1981]; glycyl-p-nitroanilide [Cornell 1980]; oxytocin + H2O -> acyclic peptide + H2O [Cornell 1980, Sjoeholm 1967a, Sjoeholm 1967b, Appel 1974]; alpha-L-Asp1-Val5-angiotensin II + H2O => beta-Asp1-Val5-angiotensin II (transformation to beta form) [Sjoeholm 1967a]; lysine-vasopressin + H2O -> ? [Sjoeholm 1967a]; broad specificity [Sjoeholm 1967a, Yamamoto 1988, Itoh 1997]; peptides having proline as the second amino acid residue [Sjoeholm 1967a, Yman 1980, Sjoeholm 1967b]; hydrolyses neutral, aromatic, basic and acidic N-terminal amino acids from peptides [Sjoeholm 1967a]; N-terminal aspartic acid bound via its beta-carboxyl group in a peptide bond [Sjoeholm 1967a, Sjoeholm 1967b]; vasopressin + H2O -> hydrolyzed vasopressin [Sjoeholm 1967a]; S-benzyl-Cys-Pro-Leu-Gly(NH2) [Yman 1980]; oxytocin + H2O -> acyclic peptide + H2O (product: tyrosyl-isoleucyl-glutaminyl-asparaginyl-S-(S-cysteine)cysteinyl-prolyl-leucyl-glycinamide, first product) [Ferrier 1974]; L-Phe-7-amido-4-methylcoumarin + H2O -> L-Phe + 7-amino-4-methylcoumarin [Yamamoto 1988]; S-benzyl-cysteine-4-methylcoumarin 7-amide + H2O -> S-benzyl-cysteine + 7-amino-4-methylcoumarin [Yamamoto 1988]; Arg-4-methylcoumaryl-7-amide + H2O -> Arg + 7-amino-4-methylcoumarin [Matsumoto 2000]; Leu-4-methylcoumaryl-7-amide + H2O -> Leu + 7-amino-4-methylcoumarin [Matsumoto 2000, Mountford 2014]; Lys-4-methylcoumaryl-7-amide + H2O -> Lys + 7-amino-4-methylcoumarin [Matsumoto 2000]; Met-4-methylcoumaryl-7-amide + H2O -> Met + 7-amino-4-methylcoumarin [Matsumoto 2000]
Substrates and products in Homo sapiens: S-benzyl-Cys-4-methylcoumaryl-7-amide + H2O -> S-benzyl-Cys + 7-amino-4-methylcoumarin [Matsumoto 2000]; Arg-4-nitroanilide + H2O -> Arg + 4-nitroaniline [Laustsen 2001]; Cys-4-nitroanilide + H2O -> Cys + 4-nitroaniline [Laustsen 2001]; Leu-4-nitroanilide + H2O -> Leu + 4-nitroaniline [Laustsen 2001]; angiotensin III + H2O -> ? [Nomura 2005, Chai 2004]; Vasopressin + H2O -> ? [Nomura 2005, Nomura 2004, Chai 2004]; oxytocin + H2O -> ? [Nomura 2004, Sano 2005]; involvement of the enzyme in memory processing. AT4 ligands, upon binding to the catalytic site of insulin-regulated aminopeptidase, enhance spatial learning, facilitate memory retention and retrieval and reverse amnesia [Chai 2004]; oxytocin + H2O -> ? (cleavage sites: Cys-/-Tyr-/-Ile-/-Gln-/-Asn-/-Cys-Pro-Leu-Gly-NH2) [Chai 2004]; oxytocin + H2O -> ? (cleavage sites: Cys-/-Tyr-/-Phe-/-Gln-Asn-Cys-Pro-Arg-Gly-NH2) [Chai 2004]; oxytocin + H2O -> ? (enzyme opens the N-terminal cystine loop of oxytocin) [Chai 2004]; L-Arg-vasopressin + H2O -> L-Arg + vasopressin [Ye 2007]; L-Leu-enkephalin + H2O -> L-Leu + enkephalin [Ye 2007]; L-Leu-4-nitroanilide + H2O -> L-Leu + 4-nitroaniline [Demaegdt 2006]; L-Leu-p-nitroanilide + H2O -> L-Leu + p-nitroaniline [Andersson 2008]; arginine vasopressin + H2O -> ? [Wiser 2008]; vasopressinase cannot degrade 1-deamino-8D-arginine vasopressin [Wiser 2008]; L-leucine-7-amido-4-methylcoumarin + H2O -> L-leucine + 7-amino-4-methylcoumarin [Papakyriakou 2015, Hanson 2019, Mpakali 2015]; L-arginine-7-amido-4-methylcoumarin + H2O -> L-arginine + 7-amino-4-methylcoumarin [Hanson 2019]; LGGGGGL + H2O -> L-Leu + GGGGGL (hydrolysis of poly-glycine peptides, overview) [Mpakali 2015]
Metals and ions in Homo sapiens: Co2+ (reverses EDTA inhibition) [Roy 1989, Lampelo 1979, Sjoeholm 1967b]; Cu2+ (partly reverses EDTA inhibition) [Roy 1989]; Zn2+ (metalloenzyme) [Roy 1989, Sakura 1981]; Zn2+ (reverses EDTA inhibition) [Roy 1989, Lampelo 1979]; Co2+ (inhibition at high concentration) [Van Oudheusden 1984, Appel 1974]; Zn2+ (2 mol Zn2+ per subunit) [Sakura 1981]; Cl- (stimulation) [Yamamoto 1988]; Co2+ (stimulates) [Itoh 1997]; Zinc (enzyme contains 1 mol of zinc per mol of enzyme, contains the consensus HEXXH(X)18E motif of zinc-metallopeptidase proteins) [Matsumoto 2000]; Zinc (contains the characteristic Zn2+-coordination sequence element, HEXXH-(18-64X)-E) [Laustsen 2001]; Zn2+ (required) [Hanson 2019]; Zn2+ (active site-bound) [Mpakali 2017]
Inhibitors (-) in Homo sapiens: S-Benzyl-L-cysteinyl-L-prolyl-L-leucyl-glycinamide [Hanson 1971]; Co2+ (reverses EDTA inhibition) [Roy 1989, Lampelo 1979, Sjoeholm 1967b]; Cu2+ [Roy 1989, Sakura 1981, Cornell 1980, Appel 1974]; EDTA [Roy 1989, Van Oudheusden 1984, Roy 1981, Sakura 1981, Hiwada 1978, Appel 1974, Itoh 1997, Irons 1994]; prostaglandin E-1 (at pH 6.2, not at pH 6.8 and 7. 4) [Roy 1989]; prostaglandin E2 (at pH 6.2, not at pH 6.8 and 7. 4) [Roy 1989]; prostaglandin F-2alpha (at pH 6.2, not at pH 6.8 and 7. 4) [Roy 1989]; Co2+ (at high concentration inhibition) [Van Oudheusden 1984, Appel 1974]; prostaglandin E-1 (pH-dependent inhibition) [Van Oudheusden 1984]; prostaglandin E2 (pH-dependent inhibition) [Van Oudheusden 1984]; prostaglandin F-2alpha (pH-dependent inhibition) [Van Oudheusden 1984]; 8-bromo-cGMP [Roy 1981]; cGMP [Roy 1981]; indomethacin [Roy 1981]; Polyphloretin phosphate [Roy 1981]; prostaglandin E-1 [Roy 1981]; prostaglandin E2 [Roy 1981]; prostaglandin F-2alpha [Roy 1981]; Urea [Roy 1981]; 1,10-phenanthroline [Sakura 1981, Cornell 1980, Lampelo 1979, Itoh 1997, Irons 1994]; 8-hydroxyquinoline [Sakura 1981, Appel 1974]; Cd2+ [Sakura 1981, Cornell 1980]; EGTA [Sakura 1981, Lampelo 1979]; Zn2+ [Sakura 1981, Hiwada 1978, Appel 1974]; NaCN [Cornell 1980]; Pb2+ (inhibits at pH 6.0, not at pH 7.4) [Cornell 1980]; Zn2+ (inhibition at pH 6.0 not at pH 7.5) [Cornell 1980]; 2,2'-dipyridyl [Lampelo 1979]; EDTA (form I inhibited, form II uninfluenced or slightly activated) [Lampelo 1979]; L-methionine (form I inhibited, form II slightly activated) [Lampelo 1979, Itoh 1997]; Ni2+ [Lampelo 1979, Appel 1974]; Zn2+ (at high concentration) [Lampelo 1979]; Mn2+ (at high concentration inhibition) [Hiwada 1978, Appel 1974]; cysteine [Appel 1974]; Fe2+ [Appel 1974]; HCO3- [Appel 1974]; Pb2+ [Appel 1974]; S-benzylcysteine (and S-benzylcysteine containing peptides) [Appel 1974]; 1,2-Acyclic oxytocin (slight inhibition of oxytocin degradation, marked inhibition of cystine di-beta-naphthylamide degradation) [Ferrier 1974]; 2-mercaptoethanol (slight) [Yamamoto 1988]; bestatin [Yamamoto 1988]; EDTA (not) [Yamamoto 1988]; amastatin (CAP II) [Itoh 1997]; aprotonin [Irons 1994]; 1,10-phenanthroline (0.1 mM, 83% inhibition. 0.01 mM, 10% inhibition) [Matsumoto 2000]; amastatin (0.1 mM, 96% inhibition. 0.01 mM, 79% inhibition) [Matsumoto 2000]; bestatin (0.1 mM, 43% inhibition. 0.01 mM, 12% inhibition) [Matsumoto 2000]; CuCl2 (0.1 mM, 91% inhibition. 0.01 mM, 87% inhibition) [Matsumoto 2000]
Inhibitors (-) in Homo sapiens: leupeptin (0.1 mM, 53% inhibition) [Matsumoto 2000]; EDTA has no effect [Matsumoto 2000]; pepstatin A (0.1 mM, 70% inhibition) [Matsumoto 2000]; puromycin (0.1 mM, 36% inhibition. 0.01 mM, 5% inhibition) [Matsumoto 2000]; ZnCl2 (0.1 mM, 98% inhibition. 0.01 mM, 77% inhibition) [Matsumoto 2000]; angiotensin IV (competitive) [Albiston 2004]; LVV-H7 (competitive) [Albiston 2004]; L-Arg-vasopressin (Ki-value for wild-type, mutants G428E, G428D, G428Q above 0.03 mM) [Ye 2007]; L-Leu-enkephalin [Ye 2007]; angiotensin 4-8 [Demaegdt 2006]; angiotensin II [Demaegdt 2006]; angiotensin III [Demaegdt 2006]; angiotensin IV [Demaegdt 2006]; divalinal [Demaegdt 2006]; LVV-hemorphin 7 [Demaegdt 2006]; inhibitory potency in decreasing order: angiotensin IV, angiotensin III, divalinal/angiotensin IV, LVV-hemorphin 7, angiotensin 4-8, angiotensin III [Demaegdt 2006]; L-Val-L-Tyr-L-Ile-L-Cys-L-Pro-L-Cys (cyclic disulfide, angiotensin IV analog, considerably more stable than angiotensin IV toward enzymatic degradation) [Axen 2006]; L-Val-L-Tyr-L-Ile-L-His-L-Pro-L-cyclohexylalanine [Axen 2006]; L-Val-L-Tyr-L-Ile-L-His-L-Pro-L-Phe (i.e.angiotensin IV) [Axen 2006]; L-Val-L-Tyr-L-Ile-2-aminomethylphenylacetic acid (inhibits both IRAP and aminopeptidase N and induces proliferation of stem cells at low concentrations) [Axen 2007]; L-Val-L-Tyr-L-Ile-L-His-L-Pro-L-Phe (i.e. angiotensin IV, adopts a gamma-turn in the C-terminal of its bioactive conformation) [Axen 2007]; (2-[[(1-[[3-(4-hydroxybenzyl)-5-(L-norleucylamino)phenyl]carbonyl]-L-prolyl)amino]methyl]phenyl)acetic acid [Andersson 2008]; (2-[[(1-[[3-(4-hydroxybenzyl)-5-(L-valylamino)phenyl]carbonyl]-L-prolyl)amino]methyl]phenyl)acetic acid [Andersson 2008]; (2-[[(N-[[3-(4-hydroxybenzyl)-5-(L-norleucylamino)phenyl]carbonyl]-L-isoleucyl)amino]methyl]phenyl)acetic acid [Andersson 2008]; (2-[[(N-[[3-(4-hydroxybenzyl)-5-(L-norleucylamino)phenyl]carbonyl]-L-leucyl)amino]methyl]phenyl)acetic acid [Andersson 2008]; (2-[[(N-[[3-(4-hydroxybenzyl)-5-(L-valylamino)phenyl]carbonyl]-L-isoleucyl)amino]methyl]phenyl)acetic acid [Andersson 2008]; (2-[[(N-[[3-amino-5-(4-hydroxybenzyl)phenyl]carbonyl]-L-isoleucyl)amino]methyl]phenyl)acetic acid [Andersson 2008]; 2-[[(1-[[3-(4-hydroxybenzyl)-5-(L-norleucylamino)phenyl]carbonyl]-L-prolyl)amino]methyl]benzoic acid [Andersson 2008]; 2-[[(1-[[3-(4-hydroxybenzyl)-5-(L-valylamino)phenyl]carbonyl]-L-prolyl)amino]methyl]benzoic acid [Andersson 2008]; 2-[[(N-[[3-(4-hydroxybenzyl)-5-(L-norleucylamino)phenyl]carbonyl]-L-isoleucyl)amino]methyl]benzoic acid [Andersson 2008]
Inhibitors (-) in Homo sapiens: 2-[[(N-[[3-(4-hydroxybenzyl)-5-(L-norleucylamino)phenyl]carbonyl]-L-leucyl)amino]methyl]benzoic acid [Andersson 2008]; 2-[[(N-[[3-(4-hydroxybenzyl)-5-(L-valylamino)phenyl]carbonyl]-L-isoleucyl)amino]methyl]benzoic acid [Andersson 2008]; angiotensin IV (angiotensin is the hexapeptide Val-Tyr-Ile-His-Pro-Phe) [Andersson 2008]; N-[[3-(4-hydroxybenzyl)-5-(L-valylamino)phenyl]carbonyl]-L-isoleucine [Andersson 2008]; N-[[3-(4-hydroxybenzyl)-5-(L-valylamino)phenyl]carbonyl]-L-isoleucyl-L-histidyl-L-prolyl-L-phenylalanine [Andersson 2008]; [2-[([[3-(4-hydroxybenzyl)-5-(L-valylamino)phenyl]carbonyl]amino)methyl]phenyl]acetic acid [Andersson 2008]; [2-[([[3-amino-5-(4-hydroxybenzyl)phenyl]carbonyl]amino)methyl]phenyl]acetic acid [Andersson 2008]; 2-amino-4-(3,4-dimethoxyphenyl)-7-hydroxy-4H-chromene-3-carbonitrile [Mountford 2014]; 2-amino-4-(3,5-dimethoxyphenyl)-7-hydroxy-4H-chromene-3-carbonitrile [Mountford 2014]; 2-amino-4-[4-(dimethylamino)phenyl]-7-hydroxy-4H-chromene-3-carbonitrile [Mountford 2014]; 2-amino-7-hydroxy-4-(3,4,5-trimethoxyphenyl)-4H-chromene-3-carbonitrile [Mountford 2014]; 2-amino-7-hydroxy-4-(3-methoxyphenyl)-4H-chromene-3-carbonitrile [Mountford 2014]; 2-amino-7-hydroxy-4-(4-methoxyphenyl)-4H-chromene-3-carbonitrile [Mountford 2014]; 2-amino-7-hydroxy-4-(pyridin-4-yl)-4H-chromene-3-carbonitrile [Mountford 2014]; 2-methoxyethyl 2-amino-7-hydroxy-4-(pyridin-3-yl)-4H-chromene-3-carboxylate [Mountford 2014]; benzyl 2-amino-7-hydroxy-4-(pyridin-3-yl)-4H-chromene-3-carboxylate [Mountford 2014]; butyl 2-amino-7-hydroxy-4-(pyridin-3-yl)-4H-chromene-3-carboxylate [Mountford 2014]; cyclohexylmethyl 2-amino-7-hydroxy-4-(pyridin-3-yl)-4H-chromene-3-carboxylate (50% inhibition at 100 microM) [Mountford 2014]; ethyl 2,7-diamino-4-(pyridin-3-yl)-4H-chromene-3-carboxylate (50% inhibition at 100 microM) [Mountford 2014]; ethyl 2-(acetylamino)-7-hydroxy-4-(pyridin-3-yl)-4H-chromene-3-carboxylate [Mountford 2014]; ethyl 2-(acetylamino)-7-hydroxy-4-(quinolin-3-yl)-4H-chromene-3-carboxylate [Mountford 2014]; ethyl 2-amino-4-(2,4-dichloropyridin-3-yl)-7-hydroxy-4H-chromene-3-carboxylate [Mountford 2014]; ethyl 2-amino-4-(2-cyanophenyl)-7-hydroxy-4H-chromene-3-carboxylate [Mountford 2014]; ethyl 2-amino-4-(3,4-dimethoxyphenyl)-7-hydroxy-4H-chromene-3-carboxylate [Mountford 2014]; ethyl 2-amino-4-(3-chlorophenyl)-7-hydroxy-4H-chromene-3-carboxylate [Mountford 2014]; ethyl 2-amino-4-(3-cyanophenyl)-7-hydroxy-4H-chromene-3-carboxylate [Mountford 2014]
Inhibitors (-) in Homo sapiens: ethyl 2-amino-4-(4-bromophenyl)-7-hydroxy-4H-chromene-3-carboxylate [Mountford 2014]; ethyl 2-amino-4-(4-chlorophenyl)-7-hydroxy-4H-chromene-3-carboxylate [Mountford 2014]; ethyl 2-amino-4-(4-cyanophenyl)-7-hydroxy-4H-chromene-3-carboxylate [Mountford 2014]; ethyl 2-amino-4-(5,8-dihydroquinolin-2-yl)-7-hydroxy-4H-chromene-3-carboxylate [Mountford 2014]; ethyl 2-amino-4-(pyridin-3-yl)-4H-benzo[g]chromene-3-carboxylate [Mountford 2014]; ethyl 2-amino-4-(pyridin-3-yl)-4H-benzo[h]chromene-3-carboxylate [Mountford 2014]; ethyl 2-amino-4-[4-(dimethylamino)phenyl]-7-hydroxy-4H-chromene-3-carboxylate [Mountford 2014]; ethyl 2-amino-6-bromo-7-hydroxy-4-(pyridin-3-yl)-4H-chromene-3-carboxylate (50% inhibition at 100 microM) [Mountford 2014]; ethyl 2-amino-6-chloro-7-hydroxy-4-(pyridin-3-yl)-4H-chromene-3-carboxylate [Mountford 2014]; ethyl 2-amino-7-(dimethylamino)-4-(pyridin-3-yl)-4H-chromene-3-carboxylate (50% inhibition at 100 microM) [Mountford 2014]; ethyl 2-amino-7-(formyloxy)-4-(pyridin-3-yl)-4H-chromene-3-carboxylate (50% inhibition at 100 microM) [Mountford 2014]; ethyl 2-amino-7-hydroxy-4-(1,3-thiazol-2-yl)-4H-chromene-3-carboxylate (50% inhibition at 100 microM) [Mountford 2014]; ethyl 2-amino-7-hydroxy-4-(2-nitrophenyl)-4H-chromene-3-carboxylate [Mountford 2014]; ethyl 2-amino-7-hydroxy-4-(4-methylphenyl)-4H-chromene-3-carboxylate [Mountford 2014]; ethyl 2-amino-7-hydroxy-4-(4-nitrophenyl)-4H-chromene-3-carboxylate [Mountford 2014]; ethyl 2-amino-7-hydroxy-4-(pyridin-2-yl)-4H-chromene-3-carboxylate [Mountford 2014]; ethyl 2-amino-7-hydroxy-4-(pyridin-3-yl)-4H-chromene-3-carboxylate [Mountford 2014]; ethyl 2-amino-7-hydroxy-4-(pyridin-4-yl)-4H-chromene-3-carboxylate [Mountford 2014]; ethyl 2-amino-7-hydroxy-4-(quinolin-3-yl)-4H-chromene-3-carboxylate [Mountford 2014]; ethyl 2-amino-7-hydroxy-4-(quinolin-4-yl)-4H-chromene-3-carboxylate [Mountford 2014]; ethyl 2-amino-7-hydroxy-4-(thiophen-2-yl)-4H-chromene-3-carboxylate (50% inhibition at 100 microM) [Mountford 2014]; ethyl 2-amino-7-hydroxy-4-phenyl-4H-chromene-3-carboxylate [Mountford 2014]; ethyl 2-amino-7-hydroxy-4-[4-(pyridin-2-yl)phenyl]-4H-chromene-3-carboxylate [Mountford 2014]; ethyl 2-amino-7-methoxy-4-(pyridin-3-yl)-4H-chromene-3-carboxylate (50% inhibition at 100 microM) [Mountford 2014]; ethyl 2-amino-8-hydroxy-4-(pyridin-3-yl)-4H-chromene-3-carboxylate [Mountford 2014]; methyl 2-amino-7-hydroxy-4-(pyridin-3-yl)-4H-chromene-3-carboxylate [Mountford 2014]; propyl 2-amino-7-hydroxy-4-(pyridin-3-yl)-4H-chromene-3-carboxylate [Mountford 2014]
Inhibitors (-) in Homo sapiens: tert-butyl 2-amino-7-hydroxy-4-(pyridin-3-yl)-4H-chromene-3-carboxylate [Mountford 2014]; [2-amino-7-hydroxy-4-(pyridin-3-yl)-4H-chromen-3-yl](phenyl)methanone (50% inhibition at 100 microM) [Mountford 2014]; 4-amino-3-(L-arginylamino)benzoic acid [Papakyriakou 2015]; 4-amino-3-(L-tyrosylamino)benzoic acid [Papakyriakou 2015]; 4-amino-3-[(O-benzyl-L-tyrosyl)amino]benzoic acid [Papakyriakou 2015]; benzyl N-(3-amino-4-[[(2S)-2-amino-4-phenylbutanoyl]amino]benzoyl)-L-tryptophanate [Papakyriakou 2015]; benzyl N-(3-amino-4-[[(2S)-2-amino-4-phenylbutanoyl]amino]benzoyl)-L-valinate [Papakyriakou 2015]; benzyl N-(4-amino-3-[[(2S)-2-amino-4-phenylbutanoyl]amino]benzoyl)-L-tryptophanate [Papakyriakou 2015]; benzyl N-[3-amino-4-(L-leucylamino)benzoyl]-L-tryptophanate [Papakyriakou 2015]; benzyl N-[3-amino-4-(L-norleucylamino)benzoyl]-L-tryptophanate [Papakyriakou 2015]; benzyl N-[3-amino-4-(L-norleucylamino)benzoyl]-L-valinate [Papakyriakou 2015]; benzyl N-[3-amino-4-([(2S)-2-amino-4-[4-(benzyloxy)phenyl]butanoyl]amino)benzoyl]-L-tryptophanate [Papakyriakou 2015]; benzyl N-[3-amino-4-[(O-benzyl-L-tyrosyl)amino]benzoyl]-L-tryptophanate [Papakyriakou 2015]; benzyl N-[4-amino-3-(D-norleucylamino)benzoyl]-L-valinate [Papakyriakou 2015]; benzyl N-[4-amino-3-(L-norleucylamino)benzoyl]-L-tryptophanate [Papakyriakou 2015]; benzyl N-[4-amino-3-(L-tyrosylamino)benzoyl]-L-tryptophanate [Papakyriakou 2015]; benzyl N-[4-amino-3-(L-tyrosylamino)benzoyl]-L-valinate [Papakyriakou 2015]; benzyl N-[4-amino-3-[(O-benzyl-L-tyrosyl)amino]benzoyl]-L-tryptophanate [Papakyriakou 2015]; methyl 3-amino-4-(L-arginylamino)benzoate [Papakyriakou 2015]; methyl 3-amino-4-(L-norleucylamino)benzoate [Papakyriakou 2015]; methyl 3-amino-4-(L-tyrosylamino)benzoate [Papakyriakou 2015]; methyl 3-amino-4-[(O-benzyl-L-tyrosyl)amino]benzoate [Papakyriakou 2015]; methyl 3-amino-4-[[(2S)-2-amino-4-phenylbutanoyl]amino]benzoate [Papakyriakou 2015]; methyl 4-amino-3-(L-arginylamino)benzoate [Papakyriakou 2015]; methyl 4-amino-3-(L-norleucylamino)benzoate [Papakyriakou 2015]; methyl 4-amino-3-(L-tyrosylamino)benzoate [Papakyriakou 2015]; methyl 4-amino-3-([(2S)-2-amino-4-[4-(benzyloxy)phenyl]butanoyl]amino)benzoate [Papakyriakou 2015]; methyl 4-amino-3-[(O-benzyl-L-tyrosyl)amino]benzoate [Papakyriakou 2015]; methyl 4-amino-3-[[(2S)-2-amino-4-(4-hydroxyphenyl)butanoyl]amino]benzoate [Papakyriakou 2015]; methyl N-(3,4-diaminobenzoyl)-L-tyrosinate [Papakyriakou 2015]; methyl N-(3-amino-4-[[(2S)-2-amino-4-phenylbutanoyl]amino]benzoyl)-L-tyrosinate [Papakyriakou 2015]
Inhibitors (-) in Homo sapiens: methyl N-(4-amino-3-[[(2S)-2-amino-4-phenylbutanoyl]amino]benzoyl)-L-tyrosinate [Papakyriakou 2015]; methyl N-[3-amino-4-(L-arginylamino)benzoyl]-L-tyrosinate [Papakyriakou 2015]; methyl N-[3-amino-4-(L-norleucylamino)benzoyl]-L-tyrosinate [Papakyriakou 2015]; methyl N-[3-amino-4-(L-tyrosylamino)benzoyl]-L-tyrosinate [Papakyriakou 2015]; methyl N-[3-amino-4-[(O-benzyl-L-tyrosyl)amino]benzoyl]-L-tyrosinate [Papakyriakou 2015]; methyl N-[4-amino-3-(D-norleucylamino)benzoyl]-D-tyrosinate [Papakyriakou 2015]; methyl N-[4-amino-3-(L-arginylamino)benzoyl]-D-tyrosinate [Papakyriakou 2015]; methyl N-[4-amino-3-(L-tyrosylamino)benzoyl]-L-threoninate [Papakyriakou 2015]; methyl N-[4-amino-3-(L-tyrosylamino)benzoyl]-L-tyrosinate [Papakyriakou 2015]; methyl N2-(3,4-diaminobenzoyl)-L-argininate [Papakyriakou 2015]; methyl N2-(3,4-diaminobenzoyl)-L-lysinate [Papakyriakou 2015]; methyl N2-(3-amino-4-[[(2S)-2-amino-4-phenylbutanoyl]amino]benzoyl)-L-argininate [Papakyriakou 2015]; methyl N2-(3-amino-4-[[(2S)-2-amino-4-phenylbutanoyl]amino]benzoyl)-L-lysinate [Papakyriakou 2015]; methyl N2-(4-amino-3-[[(2S)-2-amino-4-(4-hydroxyphenyl)butanoyl]amino]benzoyl)-L-lysinate [Papakyriakou 2015]; methyl N2-(4-amino-3-[[(2S)-2-amino-4-phenylbutanoyl]amino]benzoyl)-L-lysinate [Papakyriakou 2015]; methyl N2-[3-amino-4-(L-arginylamino)benzoyl]-L-lysinate [Papakyriakou 2015]; methyl N2-[3-amino-4-(L-leucylamino)benzoyl]-L-lysinate [Papakyriakou 2015]; methyl N2-[3-amino-4-(L-norleucylamino)benzoyl]-L-lysinate [Papakyriakou 2015]; methyl N2-[3-amino-4-(L-tyrosylamino)benzoyl]-L-lysinate [Papakyriakou 2015]; methyl N2-[4-amino-3-(L-norleucylamino)benzoyl]-D-argininate [Papakyriakou 2015]; methyl N2-[4-amino-3-(L-norleucylamino)benzoyl]-L-lysinate [Papakyriakou 2015]; methyl N2-[4-amino-3-([(2S)-2-amino-4-[4-(benzyloxy)phenyl]butanoyl]amino)benzoyl]-L-lysinate [Papakyriakou 2015]; N-(3,4-diaminobenzoyl)-L-tryptophan [Papakyriakou 2015]; N-(3-amino-4-[[(2S)-2-amino-4-(4-hydroxyphenyl)butanoyl]amino]benzoyl)-L-tryptophan [Papakyriakou 2015]; N-(3-amino-4-[[(2S)-2-amino-4-phenylbutanoyl]amino]benzoyl)-L-valine [Papakyriakou 2015]; N-(4-amino-3-[[(2R)-2-amino-4-(4-hydroxyphenyl)butanoyl]amino]benzoyl)-L-tryptophan [Papakyriakou 2015]; N-[3-amino-4-(L-arginylamino)benzoyl]-L-tryptophan [Papakyriakou 2015]; N-[3-amino-4-(L-norleucylamino)benzoyl]-L-tryptophan [Papakyriakou 2015]; N-[3-amino-4-(L-norleucylamino)benzoyl]-L-valine [Papakyriakou 2015]; N-[3-amino-4-(L-tyrosylamino)benzoyl]-L-tryptophan [Papakyriakou 2015]

Enzyme: EC 3.4.11.3: cystinyl aminopeptidase.
Class: Hydrolases > Acting on peptide bonds (peptidases) > Aminopeptidases
Synonyms: alpha-Aminoacyl-peptide hydrolase, aminopeptidase, cystyl, cysteine aminopeptidase, L-cystine aminopeptidase, oxytocin peptidase, oxytocinase, cystine aminopeptidase, cystyl aminopeptidase, vasopresssinase, yscXVI, CAP-I, CAP-II, Cystinyl aminopeptidase, GP160, Insulin-regulated membrane aminopeptidase, Insulin-responsive aminopeptidase, IRAP, OTase, P-LAP, Placental leucine aminopeptidase, Vesicle protein of 165 kDa, Vp165, leucine aminopeptidase/oxytocinase, insulin-regulated aminopeptidase, CAP, vasopressinase, insulin-regulated aminopeptidase IRAP, AT4 receptor, placental leucine aminopeptidase/oxytocinase/insulin-regulated membrane aminopeptidase, placental leucine aminopeptidase/oxytocinase, P-LAP/IRAP, P-LAP/OTase, placental leucil aminopeptidase, IRAP/P-LAP, CysAP, oxytocinase/insulin-regulated aminopeptidase, LeuAP, insulin regulated aminopeptidase, M1 aminopeptidase, cystyl-aminopeptidase, leucyl-aminopeptidase, cystinylaminopeptidase, LNPEP, oxytocinase/vasopressinase-like leucyl-cystinyl aminopeptidase LNPEP, leucyl-cystinyl aminopeptidase, LCAP
Protein in Homo sapiens: produced during pregnancy [Hanson 1971, Van Oudheusden 1984, Ferrier 1974]; 2 isoenzymes: SP I, SP II [Roy 1989]; studied in [Roy 1981, Sakura 1981, Hiwada 1978, Ganguly 1977, Sjoeholm 1967a, Yman 1980, Sjoeholm 1967b, Appel 1974, Yamamoto 1988, Irons 1994, Matsumoto 2000, Laustsen 2001, Mitsui 2004, Nomura 2005, Tsujimoto 2005, Keller 2004, Albiston 2004, Shibata 2004a, Shibata 2005, Nomura 2004, Sano 2005, Shibata 2004b, Chai 2004, Nakata 2004, Ye 2007]; studied in [Shibata 2007, Demaegdt 2006, Fernando 2007, Axen 2007, Larrinaga 2007, Andersson 2008, Wiser 2008, Mountford 2014]; 2 forms: I, II [Cornell 1980, Lampelo 1979]; two forms CAP-I and CAP-II [Itoh 1997]; patients with Parkinson's disease [Banegas 2006]; isoform IRAP is identical to angiotensin IV receptor [Axen 2006]; LNPEP (Q9UIQ6) [Papakyriakou 2015, Rodrigo 2018, Hanson 2019, Svensson 2015, Mpakali 2015, Mpakali 2017]

References:
[Hanson 1971] Hanson, H.; Mannsfeldt, H.G. Biochemische Beitraege zur Kenntnis der Serum-Oxytocinase (1971), Nova Acta Leopold., 36, 7-45.
[Roy 1989] Roy, A.C.; Sen, D.K.; Ratnam, S.S. Fractionation and characterization of oxytocinases in human semen (1989), J. Reprod. Fertil., 87, 163-168.
[Van Oudheusden 1984] Van Oudheusden, A.P.M. Oxytocinase (1984), Methods Enzym. Anal. , 3rd Ed. (Bergmeyer, H. U. , ed. ), 5, 15-20.
[Roy 1981] Roy, A.C.; Yeang, M.; Karim, S.M.M. Inhibition of serum oxytocinase activity by prostaglandins (1981), Prostaglandins Med., 6, 577-587.
[Sakura 1981] Sakura, H.; Lin, T.Y.; Doi, M.; Mizutani, S.; Kawashima, Y. Purification and properties of ocytocinase, a metalloenzyme (1981), Biochem. Int., 2, 173-179.
[Cornell 1980] Cornell, J.S. Oxytocinase (L-cystine aminopeptidase) from term human placenta (1980), Biochem. Int., 1, 10-18.
[Lampelo 1979] Lampelo, S.; Vanha-Perttula, T. Fractionation and characterization of cystine aminopeptidase (oxytocinase) and arylamidase of the human placenta (1979), J. Reprod. Fertil., 56, 285-296.
[Hiwada 1978] Hiwada, K.; Saeki-Yamaguchi, C.; Inaoka, Y.; Kokubu, T. Cystine aminopeptidases from pregnancy serum and placenta (1978), Biochem. Med., 20, 296-304.
[Ganguly 1977] Ganguly, S.; Sarkar, D.; Ghosh, J.J. Biochemical studies on oxytocinase activities of human endometrium, uterine fluid and plasma (1977), Indian J. Med. Res., 66, 43-48.
[Sjoeholm 1967a] Sjoeholm, I.; Yman, L. Degradation of oxytocin, lysine-vasopressin, angiotensin II and angiotensin-II-amide by oxytocinase (cystine aminopeptidase) (1967), Acta Pharm. Suec., 4, 65-76.
[Yman 1980] Yman, L. Studies on human serum aminopeptidases (1980), Acta Pharm. Suec., 7, 75-86.
[Sjoeholm 1967b] Sjoeholm, I. Biochemical studies on oxytocin and oxytocinase (1967), Acta Pharm. Suec., 4, 81-96.
[Appel 1974] Appel, W. Aminopeptidasen und Aminosaeurearylamidasen (1974), Methods Enzym. Anal. , 3rd Ed. (Bergmeyer, H. U. , ed. ), 1, 987-1015.
[Ferrier 1974] Ferrier, B.M.; Hendrie, J.M.; Branda, L.A. Plasma oxytocinase: the synthesis and biological properties of the first product of the degradation of oxytocin by this enzyme (1974), Can. J. Biochem., 52, 60-66.
[Yamamoto 1988] Yamamoto, M.; Ishiura, S.; Sugita, H. Chloride-activated cystine aminopeptidase: A new enzyme in human skeletal muscle (1988), Biomed. Res., 9, 11-19.
[Itoh 1997] Itoh, C.; Watanabe, M.; Nagamatsu, A.; Soeda, S.; Kawarabayashi, T.; Shimeno, H. Two molecular species of oxytocinase (L-cystine aminopeptidase) in human placenta: purification and characterization (1997), Biol. Pharm. Bull., 20, 20-24.
[Irons 1994] Irons, D.W.; Davison, J.M.; Baylis, P.H. Evaluation of enzyme inhibitors of cystinyl aminopeptidase and application to the measurement of immunoreactive atrial natriuretic peptide in human pregnancy (1994), Clin. Chim. Acta, 231, 185-191.
[Matsumoto 2000] Matsumoto, H.; Rogi, T.; Yamashiro, K.; Kodama, S.; Tsuruoka, N.; Hattori, A.; Takio, K.; Mizutani, S.; Tsujimoto, M. Characterization of a recombinant soluble form of human placental leucine aminopeptidase/oxytocinase expressed in Chinese hamster ovary cells (2000), Eur. J. Biochem., 267, 46-52.
[Laustsen 2001] Laustsen, P.G.; Vang, S.; Kristensen, T. Mutational analysis of the active site of human insulin-regulated aminopeptidase (2001), Eur. J. Biochem., 268, 98-104.
[Mitsui 2004] Mitsui, T.; Nomura, S.; Itakura, A.; Mizutani, S. Role of aminopeptidases in the blood pressure regulation (2004), Biol. Pharm. Bull., 27, 768-771.
[Nomura 2005] Nomura, S.; Ito, T.; Yamamoto, E.; Sumigama, S.; Iwase, A.; Okada, M.; Shibata, K.; Ando, H.; Ino, K.; Kikkawa, F.; Mizutani, S. Gene regulation and physiological function of placental leucine aminopeptidase/oxytocinase during pregnancy (2005), Biochim. Biophys. Acta, 1751, 19-25.
[Tsujimoto 2005] Tsujimoto, M.; Hattori, A. The oxytocinase subfamily of M1 aminopeptidases (2005), Biochim. Biophys. Acta, 1751, 9-18.
[Keller 2004] Keller, S.R. Role of the insulin-regulated aminopeptidase IRAP in insulin action and diabetes (2004), Biol. Pharm. Bull., 27, 761-764.
[Albiston 2004] Albiston, A.L.; Fernando, R.; Ye, S.; Peck, G.R.; Chai, S.Y. Alzheimer's, angiotensin IV and an aminopeptidase (2004), Biol. Pharm. Bull., 27, 765-767.
[Shibata 2004a] Shibata, K.; Kikkawa, F.; Kondo, C.; Mizokami, Y.; Kajiyama, H.; Ino, K.; Nomura, S.; Mizutani, S. Placental leucine aminopeptidase (P-LAP) expression is associated with chemosensitivity in human endometrial carcinoma (2004), Gynecol. Oncol., 95, 307-313.
[Shibata 2005] Shibata, K.; Kajiyama, H.; Mizokami, Y.; Ino, K.; Nomura, S.; Mizutani, S.; Terauchi, M.; Kikkawa, F. Placental leucine aminopeptidase (P-LAP) and glucose transporter 4 (GLUT4) expression in benign, borderline, and malignant ovarian epithelia (2005), Gynecol. Oncol., 98, 11-18.
[Nomura 2004] Nomura, S.; Tsujimoto, M.; Mizutani, S. Cystinyl aminopeptidase, oxytocinase and insulin-regulated aminopeptidase (2004), Handbook of proteolytic enzymes (Barrett, A. J. , Rawlings, N. D. , Woessner, J. F. , eds. ) Academic Press, 1, 307-311.
[Sano 2005] Sano, M.; Itakura, A.; Ito, M.; Takeuchi, M.; Okada, M.; Kotani, T.; Mizutani, S.; Kikkawa, F. Placental leucine aminopeptidase might regulate the effects of oxytocin with resolution in endothelial cells (2005), Med. Sci. Monit., 11, BR195-199.
[Shibata 2004b] Shibata, K.; Kikkawa, F.; Suzuki, Y.; Mizokami, Y.; Kajiyama, H.; Ino, K.; Nomura, S.; Nagasaka, T.; Mizutani, S. Expression of placental leucine aminopeptidase is associated with a poor outcome in endometrial endometrioid adenocarcinoma (2004), Oncology, 66, 288-295.
[Chai 2004] Chai, S.Y.; Fernando, R.; Ye, S.; Peck, G.R.; Albiston, A.L. Insulin-regulated aminopeptidase (2004), Proteases in Biology and Disease (Hooper, N. M. ; Lendeckel, U. , eds. ) Springer, 2, 61-81.
[Nakata 2004] Nakata, M.; Nomura, S.; Ikoma, Y.; Sumigama, S.; Shido, F.; Ito, T.; Okada, M.; Kikkawa, F.; Tsujimoto, M.; Mizutani, S. Insulin stimulates placental leucine aminopeptidase/oxytocinase/insulin-regulated membrane aminopeptidase expression in BeWo choriocarcinoma cells (2004), Regul. Pept., 117, 187-193.
[Banegas 2006] Banegas, I.; Barrero, F.; Duran, R.; Morales, B.; Luna, J.D.; Prieto, I.; Ramirez, M.; Alba, F.; Vives, F. Plasma aminopeptidase activities in Parkinsons disease (2006), Horm. Metab. Res., 38, 758-760.
[Ye 2007] Ye, S.; Chai, S.Y.; Lew, R.A.; Albiston, A.L. Insulin-regulated aminopeptidase: analysis of peptide substrate and inhibitor binding to the catalytic domain (2007), Biol. Chem., 388, 399-403.
[Shibata 2007] Shibata, K.; Kajiyama, H.; Ino, K.; Nawa, A.; Nomura, S.; Mizutani, S.; Kikkawa, F. P-LAP/IRAP-induced cell proliferation and glucose uptake in endometrial carcinoma cells via insulin receptor signaling (2007), BMC Cancer, 7, 15.
[Demaegdt 2006] Demaegdt, H.; Lenaerts, P.J.; Swales, J.; De Backer, J.P.; Laeremans, H.; Le, M.T.; Kersemans, K.; Vogel, L.K.; Michotte, Y.; Vanderheyden, P.; Vauquelin, G. Angiotensin AT4 receptor ligand interaction with cystinyl aminopeptidase and aminopeptidase N: [125I]angiotensin IV only binds to the cystinyl aminopeptidase apo-enzyme (2006), Eur. J. Pharmacol., 546, 19-27.
[Fernando 2007] Fernando, R.N.; Luff, S.E.; Albiston, A.L.; Chai, S.Y. Sub-cellular localization of insulin-regulated membrane aminopeptidase, IRAP to vesicles in neurons (2007), J. Neurochem., 102, 967-976.
[Axen 2006] Axen, A.; Lindeberg, G.; Demaegdt, H.; Vauquelin, G.; Karlen, A.; Hallberg, M. Cyclic insulin-regulated aminopeptidase (IRAP)/AT4 receptor ligands (2006), J. Pept. Sci., 12, 705-713.
[Axen 2007] Axen, A.; Andersson, H.; Lindeberg, G.; Roennholm, H.; Kortesmaa, J.; Demaegdt, H.; Vauquelin, G.; Karlen, A.; Hallberg, M. Small potent ligands to the insulin-regulated aminopeptidase (IRAP)/AT(4) receptor (2007), J. Pept. Sci., 13, 434-444.
[Larrinaga 2007] Larrinaga, G.; Lopez, J.I.; Casis, L.; Blanco, L.; Gil, J.; Agirregoitia, E.; Varona, A. Cystinyl aminopeptidase activity is decreased in renal cell carcinomas (2007), Regul. Pept., 144, 56-61.
[Andersson 2008] Andersson, H.; Demaegdt, H.; Vauquelin, G.; Lindeberg, G.; Karlen, A.; Hallberg, M. Ligands to the (IRAP)/AT4 receptor encompassing a 4-hydroxydiphenylmethane scaffold replacing Tyr2 (2008), Bioorg. Med. Chem., 16, 6924-6935.
[Wiser 2008] Wiser, A.; Hershko-Klement, A.; Fishman, A.; Nachasch, N.; Fejgin, M. Gestational diabetes insipidus and intrauterine fetal death of monochorionic twins (2008), J. Perinatol., 28, 712-714.
[Mountford 2014] Mountford, S.J.; Albiston, A.L.; Charman, W.N.; Ng, L.; Holien, J.K.; Parker, M.W.; Nicolazzo, J.A.; Thompson, P.E.; Chai, S.Y. Synthesis, structure-activity relationships and brain uptake of a novel series of benzopyran inhibitors of insulin-regulated aminopeptidase (2014), J. Med. Chem., 57, 1368-1377.
[Papakyriakou 2015] Papakyriakou, A.; Zervoudi, E.; Tsoukalidou, S.; Mauvais, F.X.; Sfyroera, G.; Mastellos, D.C.; van Endert, P.; Theodorakis, E.A.; Vourloumis, D.; Stratikos, E. 3,4-diaminobenzoic acid derivatives as inhibitors of the oxytocinase subfamily of m1 aminopeptidases with immune-regulating properties (2015), J. Med. Chem., 58, 1524-1543.
[Rodrigo 2018] Rodrigo, N.; Hocking, S. Transient diabetes insipidus in a post-partum woman with pre-eclampsia associated with residual placental vasopressinase activity (2018), Endocrinol. Diabetes Metab. Case Rep., 2018, 18-0052 .
[Hanson 2019] Hanson, A.L.; Morton, C.J.; Parker, M.W.; Bessette, D.; Kenna, T.J. The genetics, structure and function of the M1 aminopeptidase oxytocinase subfamily and their therapeutic potential in immune-mediated disease (2019), Hum. Immunol., 80, 281-289 .
[Svensson 2015] Svensson, F.; Engen, K.; Lundbaeck, T.; Larhed, M.; Skoeld, C. Virtual screening for transition state analogue inhibitors of IRAP based on quantum mechanically derived reaction coordinates (2015), J. Chem. Inf. Model., 55, 1984-1993 .
[Mpakali 2015] Mpakali, A.; Saridakis, E.; Harlos, K.; Zhao, Y.; Papakyriakou, A.; Kokkala, P.; Georgiadis, D.; Stratikos, E. Crystal structure of insulin-regulated aminopeptidase with bound substrate analogue provides insight on antigenic epitope precursor recognition and processing (2015), J. Immunol., 195, 2842-2851 .
[Mpakali 2017] Mpakali, A.; Saridakis, E.; Harlos, K.; Zhao, Y.; Kokkala, P.; Georgiadis, D.; Giastas, P.; Papakyriakou, A.; Stratikos, E. ligand-induced conformational change of insulin-regulated aminopeptidase insights on catalytic mechanism and active site plasticity (2017), J. Med. Chem., 60, 2963-2972 .